MNXR115449: dipeptidyl-peptidase IV

Reaction: a dipeptidyl-peptidase IV substrate (MNXM1089732) + H2O (WATER) = 2 H(+) (MNXM1) + C-terminal proteinogenic amino-acid residue (MNXM729060) + a dipeptide (MNXM729062)
Mass and charge balanced.
EC numbers: 3.4.14.5 (dipeptidyl-peptidase IV)

The same reaction in each source database:
- MetaCyc 3.4.14.5-RXN: a dipeptidyl-peptidase IV substrate + H2O => a dipeptide + a peptide + 2 H+
